A compound

## Properties
* Formula: C22H30O2
* Exact mass: 326.2246
* Mol weight: 326.47

This compound is Promegestone.
KEGG compound C14208

## Comment
* Same as: D08431

## Cross-references
* CAS: 34184-77-5
* PubChem: 7847018
* ChEBI: 73390
* NIKKAJI: J17.778D
